RHEA:40375: 1-octadecanoyl-2-(5Z,8Z,11Z,14Z-eicosatetraenoyl)-sn-glycero-3-phospho-(1D-myo-inositol) + ATP = 1-octadecanoyl-2-(5Z,8Z,11Z,14Z)-eicosatetraenoyl-sn-glycero-3-phospho-1D-myo-inositol 5-phosphate + ADP + H(+)

Left side:
- 1-octadecanoyl-2-(5Z,8Z,11Z,14Z-eicosatetraenoyl)-sn-glycero-3-phospho-(1D-myo-inositol) [1-octadecanoyl-2-arachidonoyl-sn-glycero-3-phospho-D-myo-inositol(1−)]: CHEBI:133606; formula C47H82O13P, charge -1; SMILES CCCCC/C=C\C/C=C\C/C=C\C/C=C\CCCC(=O)O[C@H](COC(=O)CCCCCCCCCCCCCCCCC)COP(=O)([O-])O[C@@H]1[C@H](O)[C@H](O)[C@@H](O)[C@H](O)[C@H]1O
- ATP [ATP(4−)]: CHEBI:30616; formula C10H12N5O13P3, charge -4; SMILES Nc1ncnc2c1ncn2[C@@H]1O[C@H](COP(=O)([O-])OP(=O)([O-])OP(=O)([O-])[O-])[C@@H](O)[C@H]1O
Right side:
- 1-octadecanoyl-2-(5Z,8Z,11Z,14Z)-eicosatetraenoyl-sn-glycero-3-phospho-1D-myo-inositol 5-phosphate [1-stearoyl-2-arachidonoyl-sn-glycero-3-phospho-1D-myo-inositol 5-phosphate(3−)]: CHEBI:77160; formula C47H81O16P2, charge -3; SMILES CCCCC/C=C\C/C=C\C/C=C\C/C=C\CCCC(=O)O[C@H](COC(=O)CCCCCCCCCCCCCCCCC)COP(=O)([O-])O[C@H]1[C@H](O)[C@@H](OP(=O)([O-])[O-])[C@H](O)[C@@H](O)[C@H]1O
- ADP [ADP(3−)]: CHEBI:456216; formula C10H12N5O10P2, charge -3; SMILES Nc1ncnc2c1ncn2[C@@H]1O[C@H](COP(=O)([O-])OP(=O)([O-])[O-])[C@@H](O)[C@H]1O
- H(+) [hydron]: CHEBI:15378; formula H, charge 1; SMILES [H+]
Reaction SMILES (left to right): CCCCC/C=C\C/C=C\C/C=C\C/C=C\CCCC(=O)O[C@H](COC(=O)CCCCCCCCCCCCCCCCC)COP(=O)([O-])O[C@@H]1[C@H](O)[C@H](O)[C@@H](O)[C@H](O)[C@H]1O.NC1=NC=NC2=C1N=CN2[C@@H]1O[C@H](COP(=O)([O-])OP(=O)([O-])OP(=O)([O-])[O-])[C@@H](O)[C@H]1O>>CCCCC/C=C\C/C=C\C/C=C\C/C=C\CCCC(=O)O[C@H](COC(=O)CCCCCCCCCCCCCCCCC)COP(=O)([O-])O[C@H]1[C@H](O)[C@@H](OP(=O)([O-])[O-])[C@H](O)[C@@H](O)[C@H]1O.NC1=NC=NC2=C1N=CN2[C@@H]1O[C@H](COP(=O)([O-])OP(=O)([O-])[O-])[C@@H](O)[C@H]1O.[H+]
Status: approved, chemically balanced.

Enzymes curated in Swiss-Prot (10 proteins, 4 organisms):
- Homo sapiens (Human): PIP5K1B, Phosphatidylinositol 4-phosphate 5-kinase type-1 beta (O14986; physiological direction left-to-right; by similarity); PIP5K1C, Phosphatidylinositol 4-phosphate 5-kinase type-1 gamma (O60331; physiological direction left-to-right; experimental; PMID:22942276); PIP5K1A, Phosphatidylinositol 4-phosphate 5-kinase type-1 alpha (Q99755; physiological direction left-to-right; experimental; PMID:22942276)
- Mus musculus (Mouse): Pip5k1c, Phosphatidylinositol 4-phosphate 5-kinase type-1 gamma (O70161; physiological direction left-to-right; by similarity); Pip5k1b, Phosphatidylinositol 4-phosphate 5-kinase type-1 beta (P70181; physiological direction left-to-right; experimental; PMID:22942276); Pip5k1a, Phosphatidylinositol 4-phosphate 5-kinase type-1 alpha (P70182; physiological direction left-to-right; by similarity)
- Gallus gallus (Chicken): PIP5K1B, Phosphatidylinositol 4-phosphate 5-kinase type-1 beta (Q5ZJ58; physiological direction left-to-right; by similarity)
- Rattus norvegicus (Rat): Pip5k1a, Phosphatidylinositol 4-phosphate 5-kinase type-1 alpha (D3ZSI8; physiological direction left-to-right; by similarity); Pip5k1b, Phosphatidylinositol 4-phosphate 5-kinase type-1 beta (Q5CZZ9; physiological direction left-to-right; by similarity); Pip5k1c, Phosphatidylinositol 4-phosphate 5-kinase type-1 gamma (Q5I6B8; physiological direction left-to-right; by similarity)

Literature: PMID:22942276
